MNXR179090: TRANS-RXNBWI-115630.ce.maizeexp.UDP-D-XYLOSE_UDP-D-XYLOSE

Reaction: UDP-alpha-D-xylose [side 1] = UDP-alpha-D-xylose [side 2]
Mass and charge balanced. Transport between compartments.

The same reaction in each source database:
- ModelSEED rxn29909 (TRANS-RXNBWI-115630.ce.maizeexp.UDP-D-XYLOSE_UDP-D-XYLOSE): UDP-xylose [outside] = UDP-xylose [inside]
- ModelSEED rxn33790 (TR_met1164_c_x): UDP-xylose [inside] = UDP-xylose [outside]
- ModelSEED rxn33791 (TR_met1164_c_v): UDP-xylose [inside] = UDP-xylose [outside]
- ModelSEED rxn38779 (TRANS-RXNBWI-115630.cg.maizeexp.UDP-D-XYLOSE_UDP-D-XYLOSE): UDP-xylose [inside] = UDP-xylose [outside]
